non clustered protocadherin
Organism: Homo sapiens
Source: HGNC, functional category of intercellular communication
Parent category: cell adhesion

Members (12):
1. PCDH1, PCDH10, PCDH11X, PCDH11Y, PCDH12, PCDH17, PCDH18, PCDH19, PCDH20, PCDH7, PCDH8, PCDH9